Pathway: D-Amino acid metabolism
KEGG reference pathway map00470
Class: Metabolism > Metabolism of other amino acids

## Hydroxyproline degradation, trans-4-hydroxy-L-proline => 2-oxoglutarate (module M00948)
1) Reaction R03296: Hydroxyproline <=> cis-4-Hydroxy-D-proline [EC 5.1.1.8]. Catalysed by 4-hydroxyproline epimerase (lhpA, K12658).
2) cis-4-Hydroxy-D-proline => 1-Pyrroline-4-hydroxy-2-carboxylate. Reaction R11428: cis-4-Hydroxy-D-proline + Acceptor <=> 1-Pyrroline-4-hydroxy-2-carboxylate + Reduced acceptor [EC 1.5.99.-]. Catalysed by D-hydroxyproline dehydrogenase (lhpB, K21060); D-hydroxyproline dehydrogenase subunit beta (lhpB, K21061); D-hydroxyproline dehydrogenase subunit alpha (lhpC, K22549); D-hydroxyproline dehydrogenase subunit gamma (lhpD, K22550).
3) 1-Pyrroline-4-hydroxy-2-carboxylate => 2,5-Dioxopentanoate. Reaction R02280: 1-Pyrroline-4-hydroxy-2-carboxylate + H2O <=> 2,5-Dioxopentanoate + Ammonia [EC 3.5.4.22]. Catalysed by 1-pyrroline-4-hydroxy-2-carboxylate deaminase (lhpC, K21062).
4) 2,5-Dioxopentanoate => 2-Oxoglutarate. Reaction R00264: 2,5-Dioxopentanoate + NADP+ + H2O <=> 2-Oxoglutarate + NADPH + H+ [EC 1.2.1.26, 1.2.1.3]. Catalysed by 2,5-dioxopentanoate dehydrogenase (aldH, K13877); 2,5-dioxopentanoate dehydrogenase (dopDH, K19588).

## Staphylopine biosynthesis, L-histidine => staphylopine (module M00949)
1) Reaction R12313: L-Histidine <=> D-Histidine [EC 5.1.1.24]. Catalysed by histidine racemase (cntK, K01780).
2) D-Histidine => (2S)-2-Amino-4-{[(1R)-1-carboxy-2-(1H-imidazol-4-yl)ethyl]amino}butanoate. Reaction R12341: S-Adenosyl-L-methionine + D-Histidine <=> (2S)-2-Amino-4-{[(1R)-1-carboxy-2-(1H-imidazol-4-yl)ethyl]amino}butanoate + 5'-Methylthioadenosine [EC 2.5.1.152]. Catalysed by histidine 2-aminobutanoyltransferase (cntL, K23120).
3) (2S)-2-Amino-4-{[(1R)-1-carboxy-2-(1H-imidazol-4-yl)ethyl]amino}butanoate => Staphylopine. Reaction R12237: Staphylopine + NADP+ + H2O <=> (2S)-2-Amino-4-{[(1R)-1-carboxy-2-(1H-imidazol-4-yl)ethyl]amino}butanoate + Pyruvate + NADPH + H+ [EC 1.5.1.52]. Catalysed by staphylopine/pseudopaline/yersinopine dehydrogenase (cntM, K23122).

## D-Arginine racemization, D-arginine => L-arginine (module M00947)
1) D-Arginine => 5-Guanidino-2-oxopentanoate. Reaction R11018: D-Arginine + Acceptor + H2O <=> 5-Guanidino-2-oxopentanoate + Ammonia + Reduced acceptor [EC 1.4.99.6]. Catalysed by D-arginine dehydrogenase (dauA, K19746).
2) 5-Guanidino-2-oxopentanoate => L-Arginine. Reaction R11031: 5-Guanidino-2-oxopentanoate + NADH + H+ + Ammonia <=> L-Arginine + NAD+ + H2O [EC 1.4.1.25]. Catalysed by L-arginine dehydrogenase (dauB, K19744). Alternatively: Reaction R11032: 5-Guanidino-2-oxopentanoate + NADPH + H+ + Ammonia <=> L-Arginine + NADP+ + H2O [EC 1.4.1.25]. Catalysed by L-arginine dehydrogenase (dauB, K19744).

## Further reactions
cis-4-Hydroxy-D-proline => 1-Pyrroline-4-hydroxy-2-carboxylate. Reaction R04221: cis-4-Hydroxy-D-proline + Oxygen <=> 1-Pyrroline-4-hydroxy-2-carboxylate + Hydrogen peroxide [EC 1.4.3.3]. Catalysed by D-amino-acid oxidase (DAO, aao, K00273). Genes: human DAO.
1-Pyrroline-4-hydroxy-2-carboxylate => 2-Oxo-4-hydroxy-5-aminovalerate. Reaction R04446: 1-Pyrroline-4-hydroxy-2-carboxylate + H2O <=> 2-Oxo-4-hydroxy-5-aminovalerate. Non-enzymatic.
1-Pyrroline-4-hydroxy-2-carboxylate => Pyrrole-2-carboxylate. Reaction R04447: 1-Pyrroline-4-hydroxy-2-carboxylate <=> Pyrrole-2-carboxylate + H2O. Non-enzymatic.
D-Arginine => D-Ornithine. Reaction R02458: D-Arginine + H2O <=> D-Ornithine + Urea [EC 3.5.3.10]. Catalysed by guanidinobutyrase / D-arginase (gbh, K25365).
D-Ornithine => 5-Amino-2-oxopentanoic acid. Reaction R02457: D-Ornithine + H2O + Oxygen <=> 5-Amino-2-oxopentanoic acid + Ammonia + Hydrogen peroxide [EC 1.4.3.3]. Catalysed by D-amino-acid oxidase (DAO, aao, K00273). Genes: human DAO.
5-Amino-2-oxopentanoic acid <=> 1-Pyrroline-2-carboxylate. Reaction R03249: 5-Amino-2-oxopentanoic acid <=> 1-Pyrroline-2-carboxylate + H2O. Non-enzymatic.
D-Ornithine <=> 5-Amino-2-oxopentanoic acid. Reaction R02459: D-Ornithine + 2-Oxo acid <=> 5-Amino-2-oxopentanoic acid + D-Amino acid [EC 2.6.1.21]. Catalysed by D-alanine transaminase (dat, K00824).
Reaction R02460: D-Ornithine <=> Bacitracin.
Reaction R02461: D-Ornithine <=> (2R,4S)-2,4-Diaminopentanoate [EC 5.4.3.5]. Catalysed by D-ornithine 4,5-aminomutase subunit beta (oraE, K17898); D-ornithine 4,5-aminomutase subunit alpha (oraS, K17899).
(2R,4S)-2,4-Diaminopentanoate <=> 2-Amino-4-oxopentanoic acid. Reaction R04200: (2R,4S)-2,4-Diaminopentanoate + H2O + NAD+ <=> 2-Amino-4-oxopentanoic acid + Ammonia + NADH + H+ [EC 1.4.1.12, 1.4.1.26]. Catalysed by 2,4-diaminopentanoate dehydrogenase (ord, K21672).
(2R,4S)-2,4-Diaminopentanoate <=> 2-Amino-4-oxopentanoic acid. Reaction R04201: (2R,4S)-2,4-Diaminopentanoate + NADP+ + H2O <=> 2-Amino-4-oxopentanoic acid + NADPH + Ammonia + H+ [EC 1.4.1.12]. Catalysed by 2,4-diaminopentanoate dehydrogenase (ord, K21672).
D-Ornithine => Putrescine. Reaction R12304: D-Ornithine <=> Putrescine + CO2 [EC 4.1.1.116]. Catalysed by D-ornithine/D-lysine decarboxylase (dokD, K23385).
D-Arginine => 5-Guanidino-2-oxopentanoate. Reaction R02923: D-Arginine + H2O + Oxygen <=> 5-Guanidino-2-oxopentanoate + Ammonia + Hydrogen peroxide [EC 1.4.3.3]. Catalysed by D-amino-acid oxidase (DAO, aao, K00273). Genes: human DAO.
5-Guanidino-2-oxopentanoate => 5-Amino-2-oxopentanoic acid. Reaction R03250: 5-Amino-2-oxopentanoic acid + Urea <=> 5-Guanidino-2-oxopentanoate + H2O.
D-Arginine <=> 5-Guanidino-2-oxopentanoate. Reaction R02924: D-Arginine + 2-Oxo acid <=> 5-Guanidino-2-oxopentanoate + D-Amino acid [EC 2.6.1.21]. Catalysed by D-alanine transaminase (dat, K00824).
Reaction R00567: L-Arginine <=> D-Arginine [EC 5.1.1.10, 5.1.1.9]. Catalysed by amino-acid racemase (racX, ygeA, K25316); amino-acid racemase (alr, bsrV, K25317). Genes: E. coli ygeA.
Reaction R00401: L-Alanine <=> D-Alanine [EC 5.1.1.1]. Catalysed by alanine racemase (alr, K01775); Alr-MurF fusion protein (alr-murF, K01798). Genes: E. coli dadX, alr.
D-Alanine <=> Pyruvate. Reaction R01148: D-Alanine + 2-Oxoglutarate <=> Pyruvate + D-Glutamate [EC 2.6.1.21]. Catalysed by D-alanine transaminase (dat, K00824).
D-Alanine => D-Alanyl-D-alanine. Reaction R01150: ATP + 2 D-Alanine <=> ADP + Orthophosphate + D-Alanyl-D-alanine [EC 6.3.2.4]. Catalysed by D-alanine-D-alanine ligase (ddl, K01921). Genes: E. coli ddlB, ddlA.
D-Alanine <=> Pyruvate. Reaction R01344: D-Amino acid + Pyruvate <=> 2-Oxo acid + D-Alanine [EC 2.6.1.21]. Catalysed by D-alanine transaminase (dat, K00824).
D-Alanine => O-D-Alanyl-poly(ribitol phosphate). Reaction R02718: ATP + D-Alanine + Poly(ribitol phosphate) <=> AMP + Diphosphate + O-D-Alanyl-poly(ribitol phosphate) [EC 6.1.1.13]. Catalysed by D-alanine--poly(phosphoribitol) ligase subunit 1 (dltA, K03367); D-alanine--poly(phosphoribitol) ligase subunit 2 (dltC, K14188).
D-Alanine => D-Alanyl-alanyl-poly(glycerolphosphate). Reaction R04369: ATP + D-Alanine + Alanyl-poly(glycerolphosphate) <=> ADP + Orthophosphate + D-Alanyl-alanyl-poly(glycerolphosphate) [EC 6.3.2.16]. Enzyme: D-alanine---alanyl-poly(glycerolphosphate) ligase.
Reaction R00491: L-Aspartate <=> D-Aspartate [EC 5.1.1.13]. Catalysed by aspartate racemase (racD, K01779).
D-Aspartate => Oxaloacetate. Reaction R00359: D-Aspartate + H2O + Oxygen <=> Oxaloacetate + Ammonia + Hydrogen peroxide [EC 1.4.3.1, 1.4.3.15]. Catalysed by D-aspartate oxidase (DDO, K00272). Genes: human DDO.
Reaction R00579: L-Glutamine <=> D-Glutamine [EC 5.1.1.10]. Catalysed by amino-acid racemase (racX, ygeA, K25316); amino-acid racemase (alr, bsrV, K25317). Genes: E. coli ygeA.
D-Glutamine => D-Glutamate. Reaction R01579: D-Glutamine + H2O <=> D-Glutamate + Ammonia [EC 3.5.1.2, 3.5.1.35, 3.5.1.38]. Catalysed by glutaminase (glsA, GLS, K01425); glutamin-(asparagin-)ase (aspQ, ansB, K05597); phosphoribosylformylglycinamidine synthase subunit PurQ / glutaminase (purQ, K23265). Genes: human GLS2, GLS; E. coli glsA, glsB.
D-Glutamate => 2-Oxoglutarate. Reaction R00279: D-Glutamate + H2O + Oxygen <=> 2-Oxoglutarate + Ammonia + Hydrogen peroxide [EC 1.4.3.15, 1.4.3.7]. Enzyme: D-glutamate(D-aspartate) oxidase.
D-Glutamate => 5-Oxo-D-proline. Reaction R01583: D-Glutamate <=> 5-Oxo-D-proline + H2O [EC 4.2.1.48]. Catalysed by D-glutamate cyclase (DGLUCY, K22210). Genes: human DGLUCY.
D-Glutamate => UDP-N-acetylmuramoyl-L-alanyl-D-glutamate. Reaction R02783: ATP + UDP-N-acetylmuramoyl-L-alanine + D-Glutamate <=> ADP + Orthophosphate + UDP-N-acetylmuramoyl-L-alanyl-D-glutamate [EC 6.3.2.9]. Catalysed by UDP-N-acetylmuramoylalanine--D-glutamate ligase (murD, K01925). Genes: E. coli murD.
D-Glutamate => N-Acetyl-D-glutamate. Reaction R13096: D-Glutamate + Acetyl-CoA <=> N-Acetyl-D-glutamate + CoA [EC 2.3.1.-]. Catalysed by D-glutamate N-acetyltransferase (dgcN, K26272).
Reaction R13097: N-Acetyl-D-glutamate <=> N-Acetyl-L-glutamate [EC 5.1.1.25]. Catalysed by L-Ala-D/L-Glu epimerase / N-acetyl-D-glutamate racemase (ycjG, ykfB, K19802). Genes: E. coli ycjG.
Reaction R13098: N-Acetyl-L-glutamate <=> L-Glutamate.
Reaction R00260: L-Glutamate <=> D-Glutamate [EC 5.1.1.3]. Catalysed by glutamate racemase (murI, K01776); alanine/glutamate racemase (aar, K29026). Genes: E. coli murI.
D-Glutamine => 5-D-Glutamyl-D-glutamyl-peptide. Reaction R04012: D-Glutamine + D-Glutamyl-peptide <=> Ammonia + 5-D-Glutamyl-D-glutamyl-peptide [EC 2.3.2.1]. Enzyme: D-glutamyltransferase.
Reaction R00589: L-Serine <=> D-Serine [EC 5.1.1.10, 5.1.1.18]. Catalysed by serine racemase (SRR, K12235); amino-acid racemase (racX, ygeA, K25316); amino-acid racemase (alr, bsrV, K25317). Genes: human SRR; Arabidopsis SR; E. coli ygeA.
D-Serine <=> Pyruvate. Reaction R00221: D-Serine <=> Pyruvate + Ammonia [EC 4.3.1.18]. Catalysed by D-serine dehydratase (dsdA, K01753); D-serine ammonia-lyase (DSD1, K20498). Genes: budding yeast DSD1; E. coli dsdA.
D-Serine => D-Lombricine. Reaction R02854: D-Serine + Amino acid(Arg-) <=> D-Lombricine + Ornithine.
D-Lombricine <=> N-Phospho-D-lombricine. Reaction R03691: ATP + D-Lombricine <=> ADP + N-Phospho-D-lombricine [EC 2.7.3.5]. Catalysed by lombricine kinase (LK, K25364).
Reaction R00655: L-Methionine <=> D-Methionine [EC 5.1.1.2]. Enzyme: methionine racemase.
D-Methionine => 4-Methylthio-2-oxobutanoic acid. Reaction R03001: D-Methionine + Pyruvate <=> 4-Methylthio-2-oxobutanoic acid + L-Alanine [EC 2.6.1.41]. Enzyme: D-methionine---pyruvate transaminase.
Reaction R00672: L-Ornithine <=> D-Ornithine [EC 5.1.1.10, 5.1.1.12, 5.1.1.9]. Catalysed by ornithine racemase (orr, K21898); amino-acid racemase (racX, ygeA, K25316); amino-acid racemase (alr, bsrV, K25317). Genes: E. coli ygeA.
L-Phenylalanine <=> D-Phenylalanine. Reaction R00686: ATP + L-Phenylalanine + H2O <=> AMP + Diphosphate + D-Phenylalanine [EC 5.1.1.11]. Enzyme: phenylalanine racemase (ATP-hydrolysing).
D-Phenylalanine => Phenylpyruvate. Reaction R01374: D-Phenylalanine + H2O + Quinone <=> Phenylpyruvate + Ammonia + Hydroquinone [EC 1.4.5.1]. Catalysed by D-amino-acid dehydrogenase (dadA, K00285). Genes: E. coli dadA.
D-Phenylalanine <=> Phenylpyruvate. Reaction R01582: D-Phenylalanine + 2-Oxoglutarate <=> Phenylpyruvate + D-Glutamate [EC 2.6.1.21]. Catalysed by D-alanine transaminase (dat, K00824).
D-Phenylalanine => N-Acetyl-D-phenylalanine. Reaction R03903: Acetyl-CoA + D-Phenylalanine <=> CoA + N-Acetyl-D-phenylalanine [EC 2.3.1.36]. Catalysed by D-amino-acid N-acetyltransferase (HPA3, K18852). Genes: budding yeast HPA3, HPA2.
Reaction R00903: L-Cysteine <=> D-Cysteine [EC 5.1.1.10]. Catalysed by amino-acid racemase (racX, ygeA, K25316); amino-acid racemase (alr, bsrV, K25317). Genes: E. coli ygeA.
D-Cysteine => Pyruvate. Reaction R01874: D-Cysteine + H2O <=> Hydrogen sulfide + Ammonia + Pyruvate [EC 4.4.1.15]. Catalysed by D-cysteine desulfhydrase (dcyD, K05396). Genes: Arabidopsis D-CDES, AT3G26115; E. coli dcyD.
Reaction R01255: L-Proline <=> D-Proline [EC 5.1.1.4]. Catalysed by proline racemase (prdF, K01777).
D-Proline => 5-Aminopentanoate. Reaction R02825: 5-Aminopentanoate <=> D-Proline [EC 1.21.4.1, 1.4.1.12]. Catalysed by D-proline reductase (dithiol) PrdA (prdA, K10793); D-proline reductase (dithiol) PrdB (prdB, K10794); 2,4-diaminopentanoate dehydrogenase (ord, K21672).
D-Proline => 1-Pyrroline-2-carboxylate. Reaction R02894: D-Proline + Oxygen <=> 1-Pyrroline-2-carboxylate + Hydrogen peroxide [EC 1.4.3.3]. Catalysed by D-amino-acid oxidase (DAO, aao, K00273). Genes: human DAO.
D-Proline => Linatine. Reaction R02895: D-Proline + L-Glutamine <=> Linatine.
D-Proline => 1-Pyrroline-2-carboxylate. Reaction R09496: D-Proline + Acceptor <=> 1-Pyrroline-2-carboxylate + Reduced acceptor [EC 1.5.99.13]. Catalysed by D-proline dehydrogenase (dpd, K17851).
Reaction R01467: L-Threonine <=> D-Threonine [EC 5.1.1.6]. Enzyme: threonine racemase.
D-Threonine <=> Acetaldehyde + Glycine. Reaction R08195: D-Threonine <=> Glycine + Acetaldehyde [EC 4.1.2.42]. Catalysed by D-threonine aldolase (dta, K19967).
Reaction R02735: LL-2,6-Diaminoheptanedioate <=> meso-2,6-Diaminoheptanedioate [EC 5.1.1.7]. Catalysed by diaminopimelate epimerase (dapF, K01778). Genes: Arabidopsis AT3G53580; E. coli dapF.
meso-2,6-Diaminoheptanedioate => L-Lysine. Reaction R00451: meso-2,6-Diaminoheptanedioate <=> L-Lysine + CO2 [EC 4.1.1.20]. Catalysed by diaminopimelate decarboxylase (lysA, K01586); bifunctional diaminopimelate decarboxylase / aspartate kinase (lysAC, K12526). Genes: Arabidopsis AT3G14390, AT5G11880; E. coli lysA.
Reaction R00460: L-Lysine <=> D-Lysine [EC 5.1.1.10, 5.1.1.5]. Catalysed by amino-acid racemase (racX, ygeA, K25316); amino-acid racemase (alr, bsrV, K25317). Genes: E. coli ygeA.
D-Lysine => 6-Amino-2-oxohexanoate. Reaction R02851: D-Lysine + 2-Oxo acid <=> 6-Amino-2-oxohexanoate + D-Amino acid [EC 2.6.1.21]. Catalysed by D-alanine transaminase (dat, K00824).
Reaction R02852: D-Lysine <=> (2R,5S)-2,5-Diaminohexanoate [EC 5.4.3.3]. Catalysed by beta-lysine 5,6-aminomutase alpha subunit (kamD, K01844); beta-lysine 5,6-aminomutase beta subunit (kamE, K18011).
(2R,5S)-2,5-Diaminohexanoate => 2-Amino-5-oxohexanoate. Reaction R04687: (2R,5S)-2,5-Diaminohexanoate + H2O + NAD+ <=> 2-Amino-5-oxohexanoate + Ammonia + NADH + H+ [EC 1.4.1.12]. Catalysed by 2,4-diaminopentanoate dehydrogenase (ord, K21672).
(2R,5S)-2,5-Diaminohexanoate => 2-Amino-5-oxohexanoate. Reaction R04688: (2R,5S)-2,5-Diaminohexanoate + H2O + NADP+ <=> 2-Amino-5-oxohexanoate + Ammonia + NADPH + H+ [EC 1.4.1.12]. Catalysed by 2,4-diaminopentanoate dehydrogenase (ord, K21672).
D-Lysine => Cadaverine. Reaction R12305: D-Lysine <=> Cadaverine + CO2 [EC 4.1.1.116]. Catalysed by D-ornithine/D-lysine decarboxylase (dokD, K23385).
Reaction R13703: Pseudopaline + NADP+ + H2O <=> N-[(3S)-3-Amino-3-carboxypropyl]-L-histidine + 2-Oxoglutarate + NADPH + H+. Catalysed by staphylopine/pseudopaline/yersinopine dehydrogenase (cntM, K23122).

## Other compounds on the map
N-[(3S)-3-Amino-3-carboxypropyl]-L-histidine (C23156)
Pseudopaline (C23175)

## Modules
D-Arginine racemization, D-arginine => L-arginine (M00947)
Hydroxyproline degradation, trans-4-hydroxy-L-proline => 2-oxoglutarate (M00948)
Staphylopine biosynthesis, L-histidine => staphylopine (M00949)

## Related pathways
Glycolysis / Gluconeogenesis (map00010)
Citrate cycle (TCA cycle) (map00020)
Alanine, aspartate and glutamate metabolism (map00250)
Glycine, serine and threonine metabolism (map00260)
Cysteine and methionine metabolism (map00270)
Lysine biosynthesis (map00300)
Lysine degradation (map00310)
Arginine and proline metabolism (map00330)
Histidine metabolism (map00340)
Phenylalanine metabolism (map00360)
Peptidoglycan biosynthesis (map00550)
Pyruvate metabolism (map00620)

## Cross-references
GO: 0046416

## References
Miyamoto T and Homma H. D-Amino acid metabolism in bacteria. J Biochem 170:5-13 (2021) PMID:33788945
Ghssein G et al. Biosynthesis of a broad-spectrum nicotianamine-like metallophore in Staphylococcus aureus. Science 352:1105-9 (2016) PMID:27230378
